ZM 241385
Homo sapiens, Comparative Toxicogenomics Database, MeSH C097270

ZM 241385 binds to protein:
- ADORA2A (PMID 21186795)
- ADORA2B (PMID 21214204)

Interactions in context:
- ZM 241385 inhibits the reaction [Methotrexate inhibits the reaction [IFNG protein results in decreased expression of ABCA1 mRNA]] (PMID 19035488)
- ZM 241385 inhibits the reaction [Methotrexate inhibits the reaction [N-(2-cyclohexyloxy-4-nitrophenyl)methanesulfonamide results in decreased expression of ABCA1 mRNA]] (PMID 19035488)
- ZM 241385 inhibits the reaction [Methotrexate results in increased expression of ABCA1 mRNA] (PMID 19035488)
- ZM 241385 inhibits the reaction [Resveratrol results in increased expression of ABCA1 protein] (PMID 23041272)
- ZM 241385 inhibits the reaction [Resveratrol results in increased expression of ABCG1 protein] (PMID 23041272)
- ZM 241385 binds to and results in decreased activity of ADORA2A protein (PMID 23041272)
- ZM 241385 inhibits the reaction [Adenosine results in increased expression of BMP4 mRNA] (PMID 34070360)
- ZM 241385 inhibits the reaction [cordycepin results in increased expression of BMP4 mRNA] (PMID 34070360)
- ZM 241385 inhibits the reaction [Adenosine results in increased expression of CREB1 mRNA] (PMID 34070360)
- ZM 241385 inhibits the reaction [cordycepin results in increased expression of CREB1 mRNA] (PMID 34070360)
- ZM 241385 inhibits the reaction [Methotrexate inhibits the reaction [IFNG protein results in decreased expression of CYP27A1 mRNA]] (PMID 19035488)
- ZM 241385 inhibits the reaction [Methotrexate inhibits the reaction [N-(2-cyclohexyloxy-4-nitrophenyl)methanesulfonamide results in decreased expression of CYP27A1 mRNA]] (PMID 19035488)
- ZM 241385 inhibits the reaction [Methotrexate results in increased expression of CYP27A1 mRNA] (PMID 19035488)
- ZM 241385 inhibits the reaction [Resveratrol results in increased expression of CYP27A1 protein] (PMID 23041272)
- ZM 241385 inhibits the reaction [Resveratrol results in increased expression of NR1H3 protein] (PMID 23041272)
- ZM 241385 inhibits the reaction [Adenosine-5'-(N-ethylcarboxamide) inhibits the reaction [lipopolysaccharide, E. coli O26-B6 results in increased secretion of TNF protein]] (PMID 21538184)
- ZM 241385 inhibits the reaction [Adenosine inhibits the reaction [lipopolysaccharide, E. coli O26-B6 results in increased secretion of TNF protein]] (PMID 21538184)

Effects on cell and tissue processes:
- ZM 241385 inhibits the reaction [diadenosine pyrophosphate results in decreased apoptotic process], in Neutrophils (PMID 25179165)
- ZM 241385 inhibits the reaction [diadenosine pyrophosphate results in increased cAMP biosynthetic process], in Neutrophils (PMID 25179165)
- ZM 241385 inhibits the reaction [2-(4-(2-carboxyethyl)phenethylamino)-5'-N-ethylcarboxamidoadenosine inhibits the reaction [NPC1 mutant form results in increased cholesterol biosynthetic process]], in Neurons, Cell Line, Tumor (PMID 26631535)
- ZM 241385 inhibits the reaction [2-(4-(2-carboxyethyl)phenethylamino)-5'-N-ethylcarboxamidoadenosine inhibits the reaction [NPC1 mutant form results in increased cholesterol biosynthetic process]], in Oligodendroglia, Cell Line, Transformed (PMID 26631535)
- ZM 241385 inhibits the reaction [Methotrexate results in decreased positive regulation of macrophage derived foam cell differentiation], in Macrophages, Cell Line (PMID 19035488)
- ZM 241385 inhibits the reaction [2-(4-(2-carboxyethyl)phenethylamino)-5'-N-ethylcarboxamidoadenosine inhibits the reaction [NPC1 mutant form affects regulation of mitochondrial membrane potential]], in Neurons, Cell Line, Tumor (PMID 26631535)
- ZM 241385 inhibits the reaction [2-(4-(2-carboxyethyl)phenethylamino)-5'-N-ethylcarboxamidoadenosine inhibits the reaction [NPC1 mutant form affects regulation of mitochondrial membrane potential]], in Oligodendroglia, Cell Line, Transformed (PMID 26631535)
